Reaction: D-erythrose 4-phosphate (MNXM258) = D-erythrulose 4-phosphate (MNXM48433)
Mass and charge balanced.

The same reaction in each source database:
- KEGG: D-Erythrulose 4-phosphate <=> D-Erythrose 4-phosphate
- MetaCyc: D-erythrulose 4-phosphate <=> D-erythrose 4-phosphate
- Rhea: D-erythrulose 4-phosphate = D-erythrose 4-phosphate
- ModelSEED: D-Erythrulose 4-phosphate = D-Erythrose4-phosphate

Names: D-erythrulose-4-phosphate ketose-aldose isomerase; D-erythrulose 4-phosphate isomerase
EC numbers: 5.3.1.34 (D-erythrulose 4-phosphate isomerase)
Source identifiers: KEGG R11333, MetaCyc RXN-17762, Rhea 48784, ModelSEED rxn45643
MetaNetX MNXR114630
